Compound: S-(2-Hydroxyethyl)glutathione
KEGG compound C14875

[Properties]
  Formula: C12H21N3O7S
  Exact mass: 351.1100
  Mol weight: 351.38

[Reactions]
  Glutathione episulfonium ion + H2O <=> S-(2-Hydroxyethyl)glutathione (R07117)
  S-(2-Hydroxyethyl)glutathione <=> S-(2-Hydroxyethyl)-N-acetyl-L-cysteine (R07118)
  S-(Formylmethyl)glutathione <=> S-(2-Hydroxyethyl)glutathione (R07120)

[Pathways]
  Metabolism of xenobiotics by cytochrome P450 (map00980)

[Cross-references]
  CAS: 28747-20-8
  PubChem: 17395873
  ChEBI: 35896
  NIKKAJI: J2.790.495E
